Dnajc15 (MGI:MGI:1913398)
Organism: Mus musculus
Type: Gene Ontology causal activity model

Annotated activities:
- Dnajc15 acts causally upstream of or within negative regulation of protein-containing complex assembly [PMID 23530063]
- Dnajc15 acts causally upstream of or within regulation of lipid metabolic process [PMID 23530063]
- Dnajc15 acts causally upstream of or within cellular response to starvation [PMID 23530063]
- Dnajc15 acts causally upstream of or within negative regulation of mitochondrial electron transport, NADH to ubiquinone (occurs in heart) [PMID 23530063]
- Dnajc15 has protein binding; input Ndufv1; occurs in heart [PMID 23530063]
Other statements:
- Dnajc15 (located in mitochondrial inner membrane (part of heart)) [PMID 23530063]
- Dnajc15 (located in mitochondrion (part of T cell)) [PMID 23530063]
- Dnajc15 (located in mitochondrion) [PMID 18614015]